Pathway figure: Recent clinical findings on the role of kinase inhibitors in COVID-19 management
Paper: Recent clinical findings on the role of kinase inhibitors in COVID-19 management. Zahra Malekinejad, et al. Life Sci. 2022 Oct 1;306:120809-120809. PMC9278000, F2
Automatic matches of the figure's words to Homo sapiens gene names (unchecked): ACE2, BTK, NLRP3, IL1B
Automatic matches of the figure's words to Mus musculus gene names (unchecked): Ace2, Tlr8, Tlr3, Tlr7, Btk, Nlrp3

Caption: Model of BTK signaling pathway in COVID-19 hyper inflammation. SARS-CoV-2 entry is mediated by binding to ACE2 receptors in epithelial cells, stimulating the BTK pathway in COVID-19 inflammation. In macrophages, binding toll-like receptors (TLR3/7/8) to SARS-CoV-2 viral ssRNA stimulates the nuclear factor kappa B (NF-kβ) signaling pathway through BTK activation and leads to the production of multiple inflammatory cytokines , , . BTK-depend NF-kβ stimulation could increase cytokine release and recruit monocytes, macrophages, and neutrophils in severe COVID-19 infection . The binding of BTK to NLRP3 could phosphorylate and converts it into NLRP3 inflammasome, which turns pro-IL-1β to mature IL-1β , , .
